One subsystem of iECABU_c1320, a genome-scale metabolic model of Escherichia coli ABU 83972: 140 reactions and 77 genes.

- 2',3'-Cyclic UMP + H2O → 3 UMP + H+ in the periplasm. 2',3'-cyclic-nucleotide phosphodiesterase (UMP) (periplasm) (EC 3.1.4.16), encoded by cpdB.
- 3 UMP + H2O → Phosphate + Uridine in the periplasm. 3'-nucleotidase (UMP) (periplasm) (EC 3.1.3.6), encoded by cpdB.
- 2',3'-Cyclic CMP + H2O → 3 CMP + H+ in the periplasm. 2',3'-cyclic-nucleotide phosphodiesterase (CMP) (periplasm) (EC 3.1.4.16), encoded by cpdB.
- 3 CMP + H2O → Cytidine + Phosphate in the periplasm. 3'-nucleotidase (CMP) (periplasm) (EC 3.1.3.6), encoded by cpdB.
- 2',3'-Cyclic AMP + H2O → 3 AMP + H+ in the periplasm. 2',3'-cyclic-nucleotide phosphodiesterase (AMP) (periplasm) (EC 3.1.4.16), encoded by cpdB.
- 3 AMP + H2O → Adenosine + Phosphate in the periplasm. 3'-nucleotidase (AMP) (periplasm) (EC 3.1.3.6), encoded by cpdB.
- 2',3'-Cyclic GMP + H2O → Guanosine 3 phosphate + H+ in the periplasm. 2',3'-cyclic-nucleotide phosphodiesterase (GMP) (periplasm) (EC 3.1.4.16), encoded by cpdB.
- Guanosine 3 phosphate + H2O → Guanosine + Phosphate in the periplasm. 3'-nucleotidase (GMP) (periplasm) (EC 3.1.3.6), encoded by cpdB.
- AMP + ATP ⇌ 2 ADP in the cytosol. Adenylate kinase (EC 2.7.4.3), encoded by adk.
- AMP + GTP ⇌ ADP + GDP in the cytosol. Adentylate kinase (GTP) (EC 2.7.4.10, 2.7.4.4), encoded by adk.
- ATP → CAMP + Diphosphate in the cytosol. Adenylate cyclase (EC 4.6.1.1), encoded by cyaA.
- CAMP + H2O → AMP + H+ in the cytosol. 3',5'-cyclic-nucleotide phosphodiesterase (EC 3.1.4.53, 3.1.4.17), encoded by dos.
- ADPribose + H2O → AMP + 2 H+ + Alpha-D-Ribose 5-phosphate in the cytosol. ADPribose diphosphatase (EC 3.6.1.13), encoded by nudE or yqiE.
- AMP + H2O → Adenine + Alpha-D-Ribose 5-phosphate in the cytosol. AMP nucleosidase (EC 3.2.2.4), encoded by amn.
- Adenine + H2O + H+ → Hypoxanthine + Ammonium in the cytosol. Adenine deaminase (EC 3.5.4.2), encoded by ade.
- H2O + Hypoxanthine + Nicotinamide adenine dinucleotide → H+ + Nicotinamide adenine dinucleotide - reduced + Xanthine in the cytosol. Hypoxanthine dehydrogenase (EC 1.17.1.4), encoded by xdhA and xdhB and xdhC.
- Phosphate + Xanthosine ⇌ Alpha-D-Ribose 1-phosphate + Xanthine in the cytosol. Purine-nucleoside phosphorylase (Xanthosine) (EC 2.4.2.1, 2.4.2.-), encoded by xapA.
- Adenosine + Phosphate ⇌ Adenine + Alpha-D-Ribose 1-phosphate in the cytosol. Purine-nucleoside phosphorylase (Adenosine) (EC 2.4.2.1), encoded by deoD.
- Adenine + 5-Phospho-alpha-D-ribose 1-diphosphate → AMP + Diphosphate in the cytosol. Adenine phosphoribosyltransferase (EC 2.4.2.8, 2.4.2.7), encoded by apt.
- Deoxyadenosine + Phosphate ⇌ 2-Deoxy-D-ribose 1-phosphate + Adenine in the cytosol. Purine-nucleoside phosphorylase (Deoxyadenosine) (EC 2.4.2.1), encoded by deoD.
- Deoxyuridine + Phosphate ⇌ 2-Deoxy-D-ribose 1-phosphate + Uracil in the cytosol. Deoxyuridine phosphorylase (EC 2.4.2.3, 2.4.2.1, 2.4.2.4, 2.4.2.2), encoded by deoA or deoD.
- Deoxyguanosine + Phosphate ⇌ 2-Deoxy-D-ribose 1-phosphate + Guanine in the cytosol. Purine-nucleoside phosphorylase (Deoxyguanosine) (EC 2.4.2.1, 2.4.2.4), encoded by xapA or deoD.
- Deoxyinosine + Phosphate ⇌ 2-Deoxy-D-ribose 1-phosphate + Hypoxanthine in the cytosol. Purine-nucleoside phosphorylase (Deoxyinosine) (EC 2.4.2.1, 2.4.2.4), encoded by xapA or deoD.
- Phosphate + Thymidine ⇌ 2-Deoxy-D-ribose 1-phosphate + Thymine in the cytosol. Thymidine phosphorylase (EC 2.4.2.4, 2.4.2.2), encoded by deoA.
- Hypoxanthine + 5-Phospho-alpha-D-ribose 1-diphosphate → IMP + Diphosphate in the cytosol. Hypoxanthine phosphoribosyltransferase (Hypoxanthine) (EC 2.4.2.8), encoded by gpt or hpt.
- H2O + IMP → Inosine + Phosphate in the cytosol. 5'-nucleotidase (IMP) (EC 3.1.3.5, 3.1.3.99), encoded by surE.
- H2O + Inosine → Hypoxanthine + D-Ribose in the cytosol. Inosine hydrolase (EC 3.2.2.8, 3.2.2.2, 3.2.2.1), encoded by ECABU_c00300.
- Inosine + Phosphate ⇌ Hypoxanthine + Alpha-D-Ribose 1-phosphate in the cytosol. Purine-nucleoside phosphorylase (Inosine) (EC 2.4.2.15, 2.4.2.1), encoded by xapA or deoD.
- Guanosine + Phosphate ⇌ Guanine + Alpha-D-Ribose 1-phosphate in the cytosol. Purine-nucleoside phosphorylase (Guanosine) (EC 2.4.2.15, 2.4.2.1), encoded by xapA or deoD.
- Guanine + H2O + H+ → Ammonium + Xanthine in the cytosol. Guanine deaminase (EC 3.5.4.3), encoded by guaD.
- H2O + Nicotinamide adenine dinucleotide + Xanthine → H+ + Nicotinamide adenine dinucleotide - reduced + Urate in the cytosol. Xanthine dehydrogenase (EC 1.17.1.4), encoded by xdhA and xdhB and xdhC.
- 5-Phospho-alpha-D-ribose 1-diphosphate + Xanthine → Diphosphate + Xanthosine 5'-phosphate in the cytosol. Xanthine phosphoribosyltransferase (EC 2.4.2.8, 2.4.2.22), encoded by gpt.
- H2O + Xanthosine 5'-phosphate → Phosphate + Xanthosine in the cytosol. 5'-nucleotidase (XMP) (EC 3.1.3.5), encoded by surE.
- H2O + Xanthosine → D-Ribose + Xanthine in the cytosol. Xanthosine hydrolase (EC 3.2.2.1), encoded by ECABU_c00300.
- Guanine + 5-Phospho-alpha-D-ribose 1-diphosphate → GMP + Diphosphate in the cytosol. Guanine phosphoribosyltransferase (EC 2.4.2.8, 2.4.2.7, 2.4.2.22), encoded by gpt or hpt.
- ATP + GMP ⇌ ADP + GDP in the cytosol. Guanylate kinase (GMP:ATP) (EC 2.7.4.8), encoded by ECABU_c41070.
- GMP + H2O → Guanosine + Phosphate in the cytosol. 5'-nucleotidase (GMP) (EC 3.1.3.5), encoded by surE.
- ATP + Guanosine → ADP + GMP + H+ in the cytosol. Guanosine kinase (EC 2.7.1.73), encoded by gsk.
- Phosphate + Uridine ⇌ Alpha-D-Ribose 1-phosphate + Uracil in the cytosol. Pyrimidine-nucleoside phosphorylase (uracil) (EC 2.4.2.3, 2.4.2.2), encoded by udp.
- 5,6-dihydrouracil + Nicotinamide adenine dinucleotide ⇌ H+ + Nicotinamide adenine dinucleotide - reduced + Uracil in the cytosol. Dihydrouracil dehydrogenase (NAD) (EC 1.3.1.1), encoded by yeiA and yeiT.
- H+ + Nicotinamide adenine dinucleotide - reduced + O2 + Uracil → Nicotinamide adenine dinucleotide + Ureidoacrylate peracid in the cytosol. Pyrimidine oxygenase, encoded by rutA and rutF.
- H2O + Ureidoacrylate peracid → Carbamate + H+ + Peroxyaminoacrylate in the cytosol. Peroxyureidoacrylate hydrolase (EC 3.5.1.110), encoded by rutB.
- Carbamate + 2 H+ → CO2 + Ammonium in the cytosol. Carbamate deaminase (EC 4.2.1.104, 3.5.1.110), spontaneous (no gene).
- Nicotinamide adenine dinucleotide - reduced + Peroxyaminoacrylate → 3-Aminoacrylate + H2O + Nicotinamide adenine dinucleotide in the cytosol. Peroxyaminoacrylate reductase, encoded by rutC.
- 3-Aminoacrylate + H2O + H+ → Malonate semialdehyde + Ammonium in the cytosol. 3-aminoacrylate hydrolase (EC 3.5.1.-), encoded by rutD.
- H+ + Malonate semialdehyde + Nicotinamide adenine dinucleotide phosphate - reduced → 3-Hydroxypropanoate + Nicotinamide adenine dinucleotide phosphate in the cytosol. Malonic semialdehyde reductase (EC 1.1.1.298, 1.1.1.-), encoded by rutE or ydfG.
- 5-Phospho-alpha-D-ribose 1-diphosphate + Uracil → Diphosphate + UMP in the cytosol. Uracil phosphoribosyltransferase (EC 2.4.2.9), encoded by upp.
- H2O + UMP → Phosphate + Uridine in the cytosol. 5'-nucleotidase (UMP) (EC 3.1.3.5), encoded by surE or yjjG.
- GTP + Uridine → GDP + H+ + UMP in the cytosol. Uridine kinase (GTP:Uridine) (EC 2.7.1.48), encoded by udk.
- ATP + UMP ⇌ ADP + UDP in the cytosol. UMP kinase (EC 2.7.4.4, 2.7.4.22, 2.7.4.14), encoded by cmk or pyrH.
- ATP + Inosine → ADP + H+ + IMP in the cytosol. Insosine kinase (EC 2.7.1.73), encoded by gsk.
- 2 ATP + H+ → P1,P4-Bis(5'-adenosyl) tetraphosphate + Diphosphate in the cytosol. Ap4A synthetase (EC 2.7.7), encoded by lysS.
- P1,P4-Bis(5'-adenosyl) tetraphosphate + H2O → 2 ADP + 2 H+ in the cytosol. Ap4A hydrolase (EC 3.6.1.41), encoded by apaH.
- P1,P5-Bis(5'-adenosyl) pentaphosphate + H2O → ADP + ATP + 2 H+ in the cytosol. Ap5A hydrolase (EC 3.6.1.61), encoded by apaH.
- ATP + H2O + H+ → ITP + Ammonium in the cytosol. ATP amine hydrolysis (spontaneous) (EC 3.5.4.17, 3.5.4.18), spontaneous (no gene).
- AMP + ITP ⇌ ADP + IDP in the cytosol. Adentylate kinase (ITP), encoded by adk.
- H2O + ITP → H+ + IDP + Phosphate in the cytosol. Nucleoside-triphosphatase (ITP) (EC 3.6.1.5), encoded by rsgA or yjjX.
- H2O + ITP → H+ + IMP + Diphosphate in the cytosol. Nucleoside triphosphate pyrophosphorylase (itp) (EC 3.6.1.8, 3.6.1.-, 3.6.1.9), encoded by rdgB.
- CMP + H2O → Cytosine + Alpha-D-Ribose 5-phosphate in the cytosol. CMP nucleosidase (EC 3.2.2.10), no gene assigned.
- Cytosine + H2O + H+ → Ammonium + Uracil in the cytosol. Cytosine deaminase (EC 3.5.4.1), encoded by codA.
- ATP + CMP ⇌ ADP + CDP in the cytosol. Cytidylate kinase (CMP) (EC 2.7.4.25, 2.7.4.14), encoded by cmk.
- ATP + CDP ⇌ ADP + CTP in the cytosol. Nucleoside-diphosphate kinase (ATP:CDP) (EC 2.7.4.6), encoded by ndk or adk.
- CTP + H2O → CDP + H+ + Phosphate in the cytosol. Nucleoside-triphosphatase (CTP) (EC 3.6.1.5, 3.6.1.15), encoded by rsgA.
- CDP + Reduced thioredoxin → DCDP + H2O + Oxidized thioredoxin in the cytosol. Ribonucleoside-diphosphate reductase (CDP) (EC 1.17.4.1), encoded by ((nrdA and nrdB) and trxA) or ((nrdA and nrdB) and trxC).
- ATP + DCMP ⇌ ADP + DCDP in the cytosol. Cytidylate kinase (dCMP) (EC 2.7.4.13, 2.7.4.14, 2.7.4.25), encoded by cmk.
- ATP + DCDP ⇌ ADP + DCTP in the cytosol. Nucleoside-diphosphate kinase (ATP:dCDP) (EC 2.7.4.6), encoded by adk or ndk.
- DCTP + H2O + H+ → DUTP + Ammonium in the cytosol. DCTP deaminase (EC 3.5.4.13), encoded by dcd.
- DUTP + H2O → DUMP + H+ + Diphosphate in the cytosol. DUTP diphosphatase (EC 3.6.1.-, 3.6.1.23, 3.6.1.9), encoded by dut or yfaO.
- DUMP + H2O → Deoxyuridine + Phosphate in the cytosol. 5'-nucleotidase (dUMP) (EC 3.1.3.5, 3.1.3.89), encoded by yfbR or surE or yjjG.
- ATP + Deoxyuridine → ADP + DUMP + H+ in the cytosol. Deoxyuridine kinase (ATP:Deoxyuridine) (EC 2.7.1.145, 2.7.1.21), encoded by ECABU_c15200.
- DUMP + 5,10-Methylenetetrahydrofolate → 7,8-Dihydrofolate + DTMP in the cytosol. Thymidylate synthase (EC 2.1.1.45), encoded by thyA.
- ATP + DTMP ⇌ ADP + DTDP in the cytosol. DTMP kinase (EC 2.7.4.13, 2.7.4.12, 2.7.4.9), encoded by tmk.
- ATP + DTDP ⇌ ADP + DTTP in the cytosol. Nucleoside-diphosphate kinase (ATP:dTDP) (EC 2.7.4.6), encoded by adk or ndk.
- DTTP + H2O → DTMP + H+ + Diphosphate in the cytosol. Nucleoside triphosphate pyrophosphorylase (dttp) (EC 3.6.1.19, 3.6.1.9), encoded by ECABU_c30520 or yfaO.
- DTMP + H2O → Phosphate + Thymidine in the cytosol. 5'-nucleotidase (dTMP) (EC 3.1.3.35, 3.1.3.89, 3.1.3.5), encoded by yfbR or surE or yjjG.
- ATP + Thymidine → ADP + DTMP + H+ in the cytosol. Thymidine kinase (ATP:thymidine) (EC 2.7.1.145, 2.7.1.21), encoded by ECABU_c15200.
- ATP + DUMP ⇌ ADP + DUDP in the cytosol. Uridylate kinase (dUMP) (EC 2.7.4.13, 2.7.4.4, 2.7.4.9), encoded by pyrH.
- ATP + DUDP ⇌ ADP + DUTP in the cytosol. Nucleoside-diphosphate kinase (ATP:dUDP) (EC 2.7.4.6), encoded by ndk or adk.
- DCTP + H2O → DCMP + H+ + Diphosphate in the cytosol. Nucleoside triphosphate pyrophosphorylase (dctp) (EC 3.6.1.9, 3.6.1.12, 3.6.1.65), encoded by ECABU_c30520 or yfaO or nudG.
- DCMP + H2O → Deoxycytidine + Phosphate in the cytosol. 5'-nucleotidase (dCMP) (EC 3.1.3.5, 3.1.3.89), encoded by surE or yfbR.
- Deoxycytidine + H2O + H+ → Deoxyuridine + Ammonium in the cytosol. Deoxycytidine deaminase (EC 3.5.4.5), encoded by cdd.
- CDP + Glutaredoxin (reduced) → DCDP + Glutaredoxin (oxidized) + H2O in the cytosol. Ribonucleoside-diphosphate reductase (CDP) (glutaredoxin), encoded by (grxA and (nrdE and nrdF)) or (grxC and (nrdE and nrdF)) or (ydhD and (nrdE and nrdF)) or (ECABU_c12780 and (nrdE and nrdF)).
- CTP + H2O → CMP + H+ + Diphosphate in the cytosol. Nucleoside triphosphate pyrophosphorylase (ctp) (EC 3.6.1.8, 3.6.1.9, 3.6.1.65), encoded by nudG or ECABU_c30520.
- CTP + 2 Flavodoxin reduced + 2 H+ → DCTP + 2 Flavodoxin semi oxidized + H2O in the cytosol. Ribonucleoside-triphosphate reductase (CTP) (flavodoxin), encoded by (fldA and fpr and nrdD and nrdG) or (fldB and fpr and nrdD and nrdG) or (fldA and nrdD) or (fldB and nrdD).
- GTP → 3',5'-Cyclic GMP + Diphosphate in the cytosol. Guanylate cyclase (EC 4.6.1.2, 4.6.1.1), no gene assigned.
- 3',5'-Cyclic GMP + H2O → GMP + H+ in the cytosol. 3',5'-cyclic-nucleotide phosphodiesterase (EC 3.1.4.35, 3.1.4.17), encoded by dos.
- P1,P4-Bis(5'-guanosyl) tetraphosphate + H2O → 2 GDP + 2 H+ in the cytosol. Gp4G hydrolase, encoded by apaH.
- GTP + H2O + H+ → Ammonium + XTP in the cytosol. GTP amine hydrolysis (spontaneous), spontaneous (no gene).
- H2O + XTP → H+ + Phosphate + XDP in the cytosol. Nucleoside-triphosphatase (XTP) (EC 3.6.1), encoded by yjjX.
- H2O + XTP → H+ + Diphosphate + Xanthosine 5'-phosphate in the cytosol. Nucleoside triphosphate pyrophosphorylase (xtp) (EC 3.6.1.66, 3.6.1.-), encoded by rdgB.
- H2O + UMP → Phosphate + Uridine in the periplasm. 5'-nucleotidase (UMP) (EC 3.1.3.5), encoded by ushA or aphA.
- DCMP + H2O → Deoxycytidine + Phosphate in the periplasm. 5'-nucleotidase (dCMP) (EC 3.1.3.5, 3.1.3.89), encoded by ushA or aphA.
- CMP + H2O → Cytidine + Phosphate in the cytosol. 5'-nucleotidase (CMP) (EC 3.1.3.5, 3.1.3.91), encoded by surE.
- Cytidine + H2O + H+ → Ammonium + Uridine in the cytosol. Cytidine deaminase (EC 3.5.4.5), encoded by cdd.
- Cytidine + GTP → CMP + GDP + H+ in the cytosol. Cytidine kinase (GTP) (EC 2.7.1.48, 2.7.1.213), encoded by udk.
- CMP + H2O → Cytidine + Phosphate in the periplasm. 5'-nucleotidase (CMP) (EC 3.1.3.5, 3.1.3.91), encoded by ushA or aphA.
- DTMP + H2O → Phosphate + Thymidine in the periplasm. 5'-nucleotidase (dTMP) (EC 3.1.3.35, 3.1.3.89, 3.1.3.5), encoded by ushA or aphA.
- DAMP + H2O → Deoxyadenosine + Phosphate in the periplasm. 5'-nucleotidase (dAMP) (EC 3.1.3.5, 3.1.3.89), encoded by ushA or aphA.
- AMP + H2O → Adenosine + Phosphate in the cytosol. 5'-nucleotidase (AMP) (EC 3.1.3.5), encoded by surE.
- Adenosine + H2O + H+ → Inosine + Ammonium in the cytosol. Adenosine deaminase (EC 3.5.4.4), encoded by add.
- Adenosine + ATP → ADP + AMP + H+ in the cytosol. Adenosine kinase (EC 2.7.1.74, 2.7.1.20), encoded by adk.
- AMP + H2O → Adenosine + Phosphate in the periplasm. 5'-nucleotidase (AMP) (EC 3.1.3.5), encoded by ushA or aphA.
- DGMP + H2O → Deoxyguanosine + Phosphate in the periplasm. 5'-nucleotidase (dGMP) (EC 3.1.3.5, 3.1.3.89), encoded by ushA or aphA.
- GMP + H2O → Guanosine + Phosphate in the periplasm. 5'-nucleotidase (GMP) (EC 3.1.3.5), encoded by ushA or aphA.
- GTP + H2O → GDP + H+ + Phosphate in the cytosol. Nucleoside-triphosphatase (GTP) (EC 3.6.1.5, 3.6.5.5, 3.6.1.15, 3.6.5.3, 3.6.5.1, 3.6.5.2, 3.6.5.6, 3.6.5.4), encoded by rsgA.
- GTP + H2O → GDP + H+ + Phosphate in the periplasm. Nucleoside-triphosphatase (GTP) (periplasm) (EC 3.6.1.5, 3.6.5.5, 3.6.1.15, 3.6.5.3, 3.6.5.1, 3.6.5.2, 3.6.5.6, 3.6.5.4), encoded by appA.
- GTP + H2O → GMP + H+ + Diphosphate in the cytosol. Nucleoside triphosphate pyrophosphorylase (gtp) (EC 3.6.1.8, 3.6.1.-, 3.6.1.9), encoded by mutT or ECABU_c30520.
- ATP + H2O → AMP + H+ + Diphosphate in the cytosol. Nucleoside triphosphate pyrophosphorylase (atp) (EC 3.6.1.8, 3.6.1.9), encoded by ECABU_c30520.
- GTP + H2O → Guanosine + Inorganic triphosphate in the cytosol. Nucleoside triphosphate tripolyhydrolase, encoded by dgt.
- ATP + GDP ⇌ ADP + GTP in the cytosol. Nucleoside-diphosphate kinase (ATP:GDP) (EC 2.7.4.6), encoded by adk or ndk.
- ATP + UDP ⇌ ADP + UTP in the cytosol. Nucleoside-diphosphate kinase (ATP:UDP) (EC 2.7.4.6), encoded by adk or ndk.
- H2O + UTP → H+ + Diphosphate + UMP in the cytosol. Nucleoside triphosphate pyrophosphorylase (utp) (EC 3.6.1.8, 3.6.1.9), encoded by ECABU_c30520.
- 2 Flavodoxin reduced + 2 H+ + UTP → DUTP + 2 Flavodoxin semi oxidized + H2O in the cytosol. Ribonucleoside-triphosphate reductase (UTP) (flavodoxin), encoded by (fldA and fpr and nrdD and nrdG) or (fldB and fpr and nrdD and nrdG) or (fldA and nrdD) or (fldB and nrdD).
- ATP + H+ + Nicotinate D-ribonucleotide ⇌ Deamino-NAD+ + Diphosphate in the cytosol. Nicotinate-nucleotide adenylyltransferase (EC 2.7.7.18, 2.7.7.1), encoded by nadD.
- H2O + Xanthosine 5'-phosphate → Phosphate + Xanthosine in the periplasm. 5'-nucleotidase (XMP) (EC 3.1.3.5), encoded by ushA or aphA.
- H2O + IMP → Inosine + Phosphate in the periplasm. 5'-nucleotidase (IMP) (EC 3.1.3.5, 3.1.3.99), encoded by ushA or aphA.
- DIMP C10H12N4O7P + H2O → Deoxyinosine + Phosphate in the periplasm. 5'-nucleotidase (dIMP) (periplasm), encoded by ushA or aphA.
- ADP + Reduced thioredoxin → DADP + H2O + Oxidized thioredoxin in the cytosol. Ribonucleoside-diphosphate reductase (ADP) (EC 1.17.4.1), encoded by ((nrdA and nrdB) and trxC) or ((nrdA and nrdB) and trxA).
- ATP + DAMP ⇌ ADP + DADP in the cytosol. Deoxyadenylate kinase (EC 2.7.4.11, 2.7.4.13, 2.7.4.3), encoded by adk.
- ATP + DADP ⇌ ADP + DATP in the cytosol. Nucleoside-diphosphate kinase (ATP:dADP) (EC 2.7.4.6), encoded by adk or ndk.
- DATP + H2O + H+ → DITP(4-) + Ammonium in the cytosol. DATP amine hydrolysis (spontaneous), spontaneous (no gene).
- DITP(4-) + H2O → DIDP; 2'-deoxyinosine-5'-diphosphate(3-) + H+ + Phosphate in the cytosol. Nucleoside-triphosphatase (dITP), encoded by yjjX.
- DITP(4-) + H2O → DIMP C10H12N4O7P + H+ + Diphosphate in the cytosol. Nucleoside triphosphate pyrophosphorylase (ditp) (EC 3.6.1.66, 3.6.1.-), encoded by rdgB.
- DIMP C10H12N4O7P + H2O → Deoxyinosine + Phosphate in the cytosol. 5'-nucleotidase (dIMP), encoded by yfbR or surE.
- DATP + H2O → DAMP + H+ + Diphosphate in the cytosol. Nucleoside triphosphate pyrophosphorylase (datp) (EC 3.6.1.19, 3.6.1.9), encoded by ECABU_c30520 or ntpA.
- DAMP + H2O → Deoxyadenosine + Phosphate in the cytosol. 5'-nucleotidase (dAMP) (EC 3.1.3.5, 3.1.3.89), encoded by yfbR or surE.
- Deoxyadenosine + H2O + H+ → Deoxyinosine + Ammonium in the cytosol. Deoxyadenosine deaminase (EC 3.5.4.4), encoded by add.
- ADP + Glutaredoxin (reduced) → DADP + Glutaredoxin (oxidized) + H2O in the cytosol. Ribonucleoside-diphosphate reductase (ADP) (glutaredoxin), encoded by (ECABU_c12780 and (nrdE and nrdF)) or (grxC and (nrdE and nrdF)) or (ydhD and (nrdE and nrdF)) or (grxA and (nrdE and nrdF)).
- DUMP + H2O → Deoxyuridine + Phosphate in the periplasm. 5'-nucleotidase (dUMP) (EC 3.1.3.5, 3.1.3.89), encoded by ushA or aphA.
- GDP + Reduced thioredoxin → DGDP + H2O + Oxidized thioredoxin in the cytosol. Ribonucleoside-diphosphate reductase (GDP) (EC 1.17.4.1), encoded by ((nrdA and nrdB) and trxA) or ((nrdA and nrdB) and trxC).
- ATP + DGMP ⇌ ADP + DGDP in the cytosol. Deoxyguanylate kinase (dGMP:ATP) (EC 2.7.4.13, 2.7.4.12, 2.7.4.8), encoded by ECABU_c41070.
- ATP + DGDP ⇌ ADP + DGTP in the cytosol. Nucleoside-diphosphate kinase (ATP:dGDP) (EC 2.7.4.6), encoded by adk or ndk.
- DGTP + H2O → DGMP + H+ + Diphosphate in the cytosol. Nucleoside triphosphate pyrophosphorylase (dgtp) (EC 3.6.1.-, 3.6.1.19, 3.6.1.9), encoded by mutT or ECABU_c30520.
- DGMP + H2O → Deoxyguanosine + Phosphate in the cytosol. 5'-nucleotidase (dGMP) (EC 3.1.3.5, 3.1.3.89), encoded by yfbR or surE.
- DGTP + H2O → Deoxyguanosine + Inorganic triphosphate in the cytosol. Nucleoside triphosphate tripolyhydrolase (EC 3.1.5.1), encoded by dgt.
- GDP + Glutaredoxin (reduced) → DGDP + Glutaredoxin (oxidized) + H2O in the cytosol. Ribonucleoside-diphosphate reductase (GDP) (glutaredoxin), encoded by (grxA and (nrdE and nrdF)) or (grxC and (nrdE and nrdF)) or (ECABU_c12780 and (nrdE and nrdF)) or (ydhD and (nrdE and nrdF)).
- Reduced thioredoxin + UDP → DUDP + H2O + Oxidized thioredoxin in the cytosol. Ribonucleoside-diphosphate reductase (UDP) (EC 1.17.4.1), encoded by ((nrdA and nrdB) and trxA) or ((nrdA and nrdB) and trxC).
- Glutaredoxin (reduced) + UDP → DUDP + Glutaredoxin (oxidized) + H2O in the cytosol. Ribonucleoside-diphosphate reductase (UDP) (glutaredoxin), encoded by (grxA and (nrdE and nrdF)) or (ECABU_c12780 and (nrdE and nrdF)) or (grxC and (nrdE and nrdF)) or (ydhD and (nrdE and nrdF)).
- ATP + 2 Flavodoxin reduced + 2 H+ → DATP + 2 Flavodoxin semi oxidized + H2O in the cytosol. Ribonucleoside-triphosphate reductase (ATP) (flavodoxin), encoded by (fldA and fpr and nrdD and nrdG) or (fldB and fpr and nrdD and nrdG) or (fldA and nrdD) or (fldB and nrdD).
- 2 Flavodoxin reduced + GTP + 2 H+ → DGTP + 2 Flavodoxin semi oxidized + H2O in the cytosol. Ribonucleoside-triphosphate reductase (GTP) (flavodoxin), encoded by (fldA and fpr and nrdD and nrdG) or (fldB and fpr and nrdD and nrdG) or (fldA and nrdD) or (fldB and nrdD).

Subsystem: Nucleotide Salvage Pathway